Text mining of the figure suggests these Homo sapiens genes: LTA, FASN, ATF6, PIGS, SREBF2, PTGS2, TNF

Caption: Model of LTA causes mammary gland injury in dairy cows. Analysis of the structure of LTA on the left side. LTAs are mainly composed of poly (GroP) chains, which are connected to the bacterial membrane via a glycolipid anchor. Glc2-DAG is synthesized by the YpfP enzyme and transferred to the outside of the membrane by the LtaA enzyme. Then, Glc2-DAG uses lipid phosphatidylglycerol (PG) as a substrate to repeatedly add GroP residues to the end of the growing chain through the LtaS enzyme to produce polyglycerol phosphate chains. The right picture shows that after LTA enters the cell, it invades the cell in the form of vesicles, passes through the ER to be processed in the nucleus, and triggers an inflammatory response, releasing the inflammatory factors IL-1β, TNF-α, and PTGS2. Inflammatory factors act on the endoplasmic reticulum, affecting the steroid synthesis pathway by reducing the expression of SREBF2 and FASN, and decreasing milk quality. At the same time, LTA-induced elevation of PTGS2 and GRP78 leads to ER stress and activates the expression of related factors such as PERK and ATF6, which trigger an apoptotic cascade with a decrease in Bcl-2 expression and an increase in caspase expression, leading to cell apoptosis
Paper: PTGS2/GRP78 Activation Triggers Endoplasmic Reticulum Stress Leading to Lipid Metabolism Disruption and Cell Apoptosis, Exacerbating Damage in Bovine Mastitis. Yan Chen, et al. Biomolecules. 2024 Dec;14(12). PMC11673387, F6
Pathway figure: LTA causes mammary gland injury in dairy cows
